role of pi3k subunit p85 in regulation of actin organization and cell migration

Organism: Homo sapiens
Source: BioCarta (as imported by the Pathway Interaction Database) cdc42racpathway

Outcomes:
- filopodium assembly: activators (+): ARP2/3 {active}
- negative regulation of actin polymerization and/or depolymerization: activators (+): ARHA (RHOA) {inactive}

Steps (the source gives no order; links and order are inferred where one step's product is used by another):

Step 1: Complex assembly
Reaction: PDGF-alpha (PDGFA) [extracellular region] + PDGF R (PDGFRA) [plasma membrane] => PDGF/PDGF R
Where:
  PDGF/PDGF R = complex of PDGF-alpha (PDGFA), PDGF R (PDGFRA)
Next: step 2

Step 2
Reaction: PI3K regulatory subunit polypeptide 1 (PIK3R1) + PI3K => PI3K {active} + PI3K regulatory subunit polypeptide 1 (PIK3R1) {active}
Enzyme or catalyst: PDGF/PDGF R
Where:
  PI3K = complex of PI3K regulatory subunit polypeptide 1 (PIK3R1), phosphatidylinositol-4,5-bisphosphate 3-kinase (PIK3CA)
  PI3K {active} = complex of PI3K regulatory subunit polypeptide 1 (PIK3R1), phosphatidylinositol-4,5-bisphosphate 3-kinase (PIK3CA)
Next: step 3, step 8

Step 3
Reaction: cdc42 => cdc42 {active}
Enzyme or catalyst: PI3K regulatory subunit polypeptide 1 (PIK3R1) {active}
Next: step 4, step 6

Step 4
Reaction: PAK1 => PAK1 {active}
Enzyme or catalyst: cdc42 {active}
Next: step 5

Step 5
Reaction: ARHA (RHOA) => ARHA (RHOA) {inactive}
Enzyme or catalyst: PAK1 {active}
Next: negative regulation of actin polymerization and/or depolymerization

Step 6
Reaction: WASP (WASL) => WASP (WASL) {active}
Enzyme or catalyst: cdc42 {active}
Next: step 7

Step 7
Reaction: ARP2/3 => ARP2/3 {active}
Enzyme or catalyst: WASP (WASL) {active}
Where:
  ARP2/3 = complex of ARP2 (ACTR2), ARPC4, ARPC2, ARP3 (ACTR3), ARPC3, ARPC1A, ARPC1B
  ARP2/3 {active} = complex of ARP2 (ACTR2), ARPC4, ARPC2, ARP3 (ACTR3), ARPC3, ARPC1A, ARPC1B
Next: filopodium assembly

Step 8
Reaction: RAC1 => RAC1 {active}
Enzyme or catalyst: PI3K {active}

Members (16): ACTR2, ACTR3, ARPC1A, ARPC1B, ARPC2, ARPC3, ARPC4, CDC42, PAK1, PDGFA, PDGFRA, PIK3CA, PIK3R1, RAC1, RHOA, WASL